MetaCyc pathway: ethylbenzene degradation (anaerobic)

7 reactions in ModelSEED biochemistry, ordered through shared intermediates.

1. rxn23312 | ethylbenzene:(acceptor) oxidoreductase | H2O + Ethylenzene + Acceptor <=> (S)-1-Phenylethanol + Donor-H2 | EC 1.17.99.2
2. rxn11652 | (S)-1-phenylethanol:NAD+ oxidoreductase | (S)-1-Phenylethanol <=> 2 H+ + Acetophenone + 2 e- | EC 1.1.-.-, 1.1.1.311
3. rxn39499 | acetophenone:carbon-dioxide ligase (ADP-forming) | H2O + 2 ATP + H2CO3 + Acetophenone <=> 2 ADP + 2 Phosphate + 2 H+ + Benzoyl acetate | EC 6.4.1.8; dG'0 -7.7 +/- 0.4 kcal/mol (eQuilibrator)
4. rxn03752 | benzoyl acetate: CoA ligase | ATP + CoA + Benzoyl acetate <=> PPi + AMP + Benzoyl acetyl-CoA | EC 6.2.1.-; dG'0 -2.8 +/- 0.4 kcal/mol (eQuilibrator)
5. rxn03796 | R05506 | CoA + Benzoyl acetyl-CoA <=> Acetyl-CoA + Benzoyl-CoA | EC 2.3.1.-, 2.3.1.16; dG'0 -7.4 +/- 0.4 kcal/mol (eQuilibrator)
6. rxn03753 | acetophenone:carbon-dioxide ligase (ADP-forming) | H+ + Benzoyl acetate => CO2 + Acetophenone | EC 6.4.1.-, 6.4.1.8
7. rxn39498 | (S)-1-phenylethanol:NAD+ oxidoreductase | NAD + (S)-1-Phenylethanol <=> NADH + H+ + Acetophenone | EC 1.1.1.311; dG'0 6.4 +/- 0.3 kcal/mol (eQuilibrator)

Classes: Aromatic Compound Degradation; Degradation/Utilization/Assimilation